Organism: Mus musculus
Source: PhosphoSitePlus regulatory sites

Modified sites with a known effect (3):
- T177 phosphorylation: HCISTEFtPRKHGGE | domain CP2 | function: molecular association, regulation | process: cell cycle regulation; carcinogenesis, induced; cell growth, inhibited; cell differentiation, induced; transcription, altered | other binding: DNA (induced) | note: induces binding to target genes, inhibits cell death | PMID 31709755
- S393 phosphorylation: LPQKQDDsGDNSLCV | function: protein degradation; molecular association, regulation; ubiquitination; intracellular localization | process: cell differentiation, induced | protein binding: BTRC (induced) | PMID 34731635
- S397 phosphorylation: QDDSGDNsLCVYHAI | function: protein degradation; molecular association, regulation; ubiquitination; intracellular localization | process: cell differentiation, induced | protein binding: BTRC (induced) | PMID 34731635

Protein: Tfcp2l1 (transcription factor CP2-like 1)
Protein type: DNA-binding
UniProt: Q3UNW5
